ZBTB48 (zinc finger and BTB domain containing 48)
Signalling relations curated in SPIKE. Organism: Homo sapiens.

- Interacts with: SOFU1 (IP) [PMID 16189514]; ZBTB8A (IP) [PMID 16189514]; DVL3 (IP) [PMID 16189514]